# N1c-N1d:*-C1b:C1a+C1a+C1a-C1a+C1a+C1a
KEGG reaction class RC01842 (atom-type changes at the reaction centre, the different atoms and the matched atoms)

## Substrate-product pairs
Choline / Trimethylamine
Trimethylamine / Betaine

## Reactions
Acetyl phosphate + Trimethylamine + Thioredoxin disulfide + H2O <=> Betaine + Orthophosphate + Thioredoxin (R07228)
Choline <=> Trimethylamine + Acetaldehyde + H+ (R10285)
